Reaction: D-glucose + D-glucopyranose 1-phosphate = beta-cellobiose + phosphate
Mass and charge balanced.
Compounds:
- D-glucose (MNXM1364061; chebi:4167), C6H12O6, charge 0, SMILES OC[C@H]1OC(O)[C@H](O)[C@@H](O)[C@@H]1O
- D-glucopyranose 1-phosphate (MNXM1364212; chebi:57629), C6H11O9P, charge -2, SMILES O=P([O-])([O-])OC1O[C@H](CO)[C@@H](O)[C@H](O)[C@H]1O
- beta-cellobiose (MNXM726890; chebi:36217), C12H22O11, charge 0, SMILES OC[C@H]1O[C@@H](O[C@H]2[C@H](O)[C@@H](O)[C@H](O)O[C@@H]2CO)[C@H](O)[C@@H](O)[C@@H]1O
- phosphate (MNXM9; chebi:43474), HO4P, charge -2, SMILES [H]OP(=O)([O-])[O-]

The same reaction in each source database:
- SABIO-RK: Phosphate + Cellobiose = D-Glucose + D-Glucose 1-phosphate

Names: cellobiose phosphorylase
EC numbers: 2.4.1.20 (cellobiose phosphorylase)
Source identifiers: SABIO-RK 1265
MetaNetX MNXR151172
